Pathway figure: Liquid-liquid phase separation regulates alpha-synuclein aggregate and mitophagy in Parkinson’s disease
Paper: Liquid-liquid phase separation regulates alpha-synuclein aggregate and mitophagy in Parkinson’s disease. Kaiying Hou, et al. Front Neurosci. 2023;17:1250532. PMC10536155, F2
Candidate Homo sapiens genes, from OCR of the figure and alias matching: GTF2H1, SQSTM1, KHDRBS1, NUP62, DCTN4, OPTN, MAP1LC3A, TFEB

Caption: PINK1-Parkin-mediated mitophagy process. When Parkinson’s disease occurs, mitochondria depolarize, PINK1 accumulates in the mitochondrial outer membrane and recruits parkin. Parkin ubiquitinate mitochondrial outer membrane proteins and recruit autophagy receptors (such as p62/SQSTM1, OPTN, etc.), which bind to LC3 and other proteins to mediate autophagosome formation and autophagy-lysosomal pathway.
